Immanuel2024 - Bacillus subtilis Levan Biosynthesis (BioModels MODEL2504110001): Exchange
Organism: Bacillus subtilis
230 reactions.

1. B subtilis biomass demand (BS_Biomass_10)
   0.000367 10_Formyltetrahydrofolate + 0.266902 L_Alanine + 0.00467 AMP + 0.193021 L_Arginine + 0.147987 L_Asparagine + 0.148014 L_Aspartate + 105.053 ATP + 0.003205 Calcium + 5e-06 cardiolipin B subtilis + 0.000251 CDP + 0.001042 CMP + 0.038902 CTP + 0.05699 L_Cysteine + 0.00011 diglucosyl 1 2 diacylglycerol + 0.022982 dATP + 0.01738 dCTP + 0.017398 dGTP + 0.022899 dTTP + 0.00345 Fe3 + 0.00018 GDP + 0.260335 L_Glutamine + 0.260378 L_Glutamate + 0.408288 Glycine + 0.000503 GMP + 0.003624 glycerol teichoic acid n45 unlinked unsubstituted + 0.002347 glycerol teichoic acid n45 unlinked D ala substituted + 0.001819 glycerol teichoic acid n45 unlinked glucose substituted + 0.062667 GTP + 105 H2O + 0.081739 L_Histidine + 0.269905 L_Isoleucine + 0.706312 K + 0.346445 L_Leucine + 7e-06 lipoteichoic acid n24 linked glucose substituted + 6e-06 lipoteichoic acid n24 linked N acetyl D glucosamine + 1.8e-05 lipoteichoic acid n24 linked D alanine substituted + 1.5e-05 lipoteichoic acid n24 linked unsubstituted + 0.323093 L_Lysine + 2.2e-05 lysylphophatidylglycerol + 8.6e-05 monoglucosyl 1 2 diacylglycerol + 0.113326 L_Methionine + 0.101714 Mg + 0.000266 Menaquinol_7 + 0.016164 NAD+ + 0.000934 NADP+ + 0.000216 Nicotinamide adenine dinucleotide phosphate reduced + 0.101817 Peptidoglycan subunit of Bacillus subtilis + 0.000176 phosphatidylglycerol B subtils + 0.175939 L_Phenylalanine + 0.000918 Diphosphate + 0.160642 L_Proline + 0.00056 phosphatidylethanolamine B subtilis + 0.216213 L_Serine + 6.6e-05 triglucosyl 1 2 diacylglycerol + 0.003112 minor teichoic acid acetylgalactosamine glucose phosphate n30 + 0.186317 L_Threonine + 0.054336 L_Tryptophan + 0.110824 L_Tyrosine + 0.041501 UTP + 0.306734 L_Valine → 104.997 ADP + 105 H + 104.986 Phosphate  (cytoplasm or Unknown)

Boundary reactions, extracellular, leaves the system: 2 Dehydro 3 deoxy D gluconate; 2 Hydroxymethyl phenol; D Glycerate 2 phosphate; 2_Phosphoglycolate; 3 aminobutanoic acid; 3 AMP; 3 CMP; Guanosine 3 phosphate; 3 Phospho D glycerate; 3 UMP; 4_Aminobutanoate; 5 Methylthio D ribose; 6 Phospho D gluconate; alpha L Arabinan; L_Cysteate; L_Arabinitol; Acetate; Acetoacetate; N Acetyl D glucosamine; N Acetyl D mannosamine; N_Acetylneuraminate; R Acetoin; Adenine; Adenosine; 2_Oxoglutarate; beta_Alanine; D_Alanine; ala_L_Thr_L; ala_L_asp_L; L_Alanine; Ala_Gln; ala_L_glu_L; L_alanylglycine; Ala_His; Ala_Leu; D Alanyl D alanine; Allantoin; AMP; Mature Bacillus subtilis amylase; Antimonite_Sb; D_Arabinose; L_Arabinose; Arbutin; L_Arginine; L Arginine phosphate; ARSENOBETAINE; Arsenate; arsenite; L_Asparagine; L_Aspartate; Bile_acid; R R 2 3 Butanediol; butanesulfonate; Cob II alamin; Cadmium; cellobiose; Cys_Gly; Chitobiose; Choline; Choline_sulfate; Chorismate; Citrate; L_Citrulline; CMP; Co2; L_Carnitine; chromate_CrO4; Cytosine; crotonobetaine; Cu2; D_Cysteine; L_Cysteine; L_Cystine; Cytidine; Deoxyadenosine; Deoxycytidine; Dextrin; Dihydroxyacetone; Diacetyl; Djenkolate; Deoxyribose; dTMP; Ectoine C6H12N2O2; Ethanolamine; ethanesulfonate; Ethanol; Fe2; Ferrichrome; Ferroxamine; Folate; Formate; D_Fructose; Fumarate; D Glucose 1 phosphate; D Glucose 6 phosphate; D_Galactose; D_Galactarate; Galactitol; D_Galacturonate; D Glucosamine 6 phosphate; D_Glucosamine; gamma_butyrobetaine; D_Glucose; D_Gluconate; D_Glucarate; D_Glucuronate; L_Glutamine; D_Glutamate; L_Glutamate; Glyoxylate; Gly asn L C6H11N3O4; Gly asp L C6H9N2O5; Glycine; Gly_Gln; Gly glu L C7H11N2O5; Gly_Met; Gly pro L C7H12N2O3; Glycine_betaine; sn Glycerol 3 phosphate; Glycerol; Glycolate; Glycogen C6H10O5; GMP; Guanosine; Oxidized_glutathione; Reduced_glutathione; Guanine; Hydrogen_peroxide; hexanesulfonate; Mercury charged 2; L_Histidine; Hydroquinone; Hypoxanthine; Isocitrate; L_Isoleucine; myo_Inositol; Inosine; Isethionate; L_Lactate; Lanthionine; Lactose; L_Leucine; Lipoate; L_Lysine; alpha Methyl D glucoside; D_Malate; L_Malate; Maltose; Maltotriose; D Mannose 1 phosphate.

Boundary reactions, extracellular, leaves the system: D Mannose 6 phosphate; D_Mannose; beta_Methylglucoside; Melibiose; Methanol; D_Methionine; met_L_ala_L; L_Methionine; L methionine R oxide; L Methionine S oxide; Mn2; D_Mannitol; Molybdate; MOPS; Methanesulfonate; Nicotinate; Ni2; Nitrite; Nitrate; L_Ornithine; Palatinose; Phosphoenolpyruvate; L_Phenylalanine; R Pantothenate; Propionate; Diphosphate; L_Proline; proline_betaine; D O Phosphoserine; O Phospho L serine; Puromycin; Pyruvate; Raffinose; D_Ribose; Riboflavin; L_Rhamnose; Salicin; D_Sorbitol; D_Serine; L_Serine; Spermidine; L_Sorbose; Starch; Mature Bacillus subtilis subtilisin; Succinate; Sulfoacetate; Taurine; Thioglycolate; L_Threonine; Thymine; Thymidine; Trimetaphosphate; Trehalose; L_Tryptophan; L_Tyrosine; UMP; Uracil; Urate; Urea; Uridine; L_Valine; Xanthine; Xanthosine; D_Xylose; Zinc; D Fructose 6 phosphate.

Boundary reactions, extracellular, both ways: Calcium; CO2; Fe3; H2O; H; K; Mg; Sodium; Ammonium; Phosphate; Sulfate; Sucrose.

Boundary reactions, extracellular, enters the system: O2.